Effect of nitrite on the metabolic pathways of MTB
Evidence of nitrite acting as a stable and robust inducer of non-cultivability in Mycobacterium tuberculosis with physiological relevance. Suwarna P. Gample, et al. Sci Rep. 2019;9:9261. PMC6593118, F7

Effect of nitrite on the metabolic pathways of MTB. Nitrite affects the metabolic pathways of MTB. Nitrite treatment given for one (), three (), and six () days alters the metabolic pathways, which is shown in the figure. The figure shows the upregulation and downregulation of genes involved in the marked pathway.

Automatic matches of the figure's words to Homo sapiens gene names (unchecked): HSPB6
